One subsystem of OptFlux repository model iAK692, a genome-scale metabolic model of an organism that the file does not name: 2 reactions.

1. GTP transport via diffusion (extracellular to periplasm)
   GTP [cytosol] <=> GTP [extra_organism] Closed in the default model.

Boundary reactions, extra_organism, closed by default: GTP.

Subsystem: GTP exchange